Protein complexes predicted from mass spectrometry experiments, hu.MAP 3.0, confidence level 6 of 6 (1 is the highest)
Organism: Homo sapiens

Complex 11919.1: SPA17, RSPH3, ROPN1L, RSPH14
Complex 11920.1: RGR, SELENBP1, TRMT5, DOLPP1, SPTLC3
Complex 11921.1: IFIT3, P01562, IFNA2, IFNA7, IFNA21, IFNA5, IFNA14, IFNA17, IFNA6, IFNA4, IFNA16, ISG15, IFIT1, TRIM21, IFNA8, UBA7, IFI44L, UBR3, IFI44
Complex 11922.1: TXN, SCARA5, TXNIP
Complex 11923.1: MUC15, FCRL4, FCRL5, TREX1, RAB23
Complex 11924.1: O14598, CCL5, NTMT1
Complex 11925.1: MON1B, CASTOR1, CDC42EP3, PLAAT4
Complex 11926.1: PIR, STX11, PDZRN3
Complex 11927.1: ATAD2, PATZ1
Complex 11928.1: ZNF563, SORL1
Complex 11929.1: ASNS, ACRV1, FAM78A
Complex 11930.1: POMC, TTL, SPMAP2
Complex 11931.1: C1orf226, NOS1AP, CT45A7, BRD2, PIP4K2A, AFF3, PIP4K2B, TCOF1, NOLC1, CWC27, PLCD3, SYT2, CAMKV, PIP4K2C, PNISR, RTF1, NAF1, DENND2D, CWC22
Complex 11932.1: GSTT2, MCCD1, LBH, THEM4, PDSS1, PDSS2
Complex 11933.1: SLC18A2, CLEC16A, GK5, STOML1
Complex 11934.1: GPX4, PHYHD1
Complex 11935.1: GABRA6, ZMYND19, SFRP2
Complex 11936.1: CDON, PCDH19, C18orf32, OPA3, PCDH12, CELSR3, PCDHGC3, PCDHGB4, PCDHB1, PCDHGB7, PCDHGB6, PCDHGB5, PCDHGB3, PCDHGB2, PCDHGB1, PCDHGA11
Complex 11937.1: TP53I11, ATP9B, TRAM2
Complex 11938.1: STK25, RIPOR1, TAOK1, PROSER2, PGCKA1, SLC25A43, PDCD10, STK26, CAB39, STK24
Complex 11939.1: UBA1, DOC2A, DOC2B, KCTD21, TTC21B, UBASH3B, BTBD7, MSRA, RPH3A
Complex 11940.1: NDC80, BUB1, ZWINT, PMF1, SUGP1, SPC24, KNL1, NSL1, NUF2, MIS12, DSN1, SPC25
Complex 11941.1: MT-ND2, SLC38A12, FNDC4, CHODL
Complex 11942.1: SLFN5, SLFN13
Complex 11943.1: IL2RA, ATP1A2, SLC46A1
Complex 11944.1: OSBPL7, OSBPL6
Complex 11945.1: PDCD4, TGIF2LY, OGFR
Complex 11946.1: SGCE, HCRTR2, PTPRB, IGDCC4
Complex 11947.1: USP19, IRF3, NXNL2
Complex 11948.1: NPTX2, CLEC4F, CYB5D2
Complex 11949.1: MMP14, OC90, TMEM178A, GSTCD
Complex 11950.1: ADCK5, TMEM160, KCNMB2
Complex 11951.1: IER5L, ATOSB
Complex 11952.1: RHOD, DIAPH2, RHOC, C1orf198, DAAM1, CPQ
Complex 11953.1: CISD3, TSPAN7, HAVCR2, IL1RAP
Complex 11954.1: NUAK1, TMEM102, RAB3IP
Complex 11955.1: FAAH, C3orf52, ABCA5
Complex 11956.1: PHLDA2, PYCR3
Complex 11957.1: DGCR6, XKR4, QNG1, REXO1
Complex 11958.1: GOLGA8A, SCGB2A1, GJB3, GJB5, SCGB1D1, LCN1, GNMT, PRR4, TMEM176B, HBM, SPATA4, CCDC148, OR13C3, CAPSL, PMEPA1, OPRPN, LACRT, SLC5A4, SLC2A6
